Organism: Homo sapiens
Source: CORUM
Purification: chromatin immunoprecipitation assay
Reference: PMID 15546612

Subunits (6):
- RBPJ (recombination signal binding protein for immunoglobulin kappa J region): Recombining binding protein suppressor of hairless
- EP300 (EP300 lysine acetyltransferase): Histone acetyltransferase p300
- SUPT6H (SPT6 homolog, histone chaperone and transcription elongation factor): Transcription elongation factor SPT6
- CREBBP (CREB binding lysine acetyltransferase): CREB-binding protein
- CDK7 (cyclin dependent kinase 7): Cyclin-dependent kinase 7
- POLR2A (RNA polymerase II subunit A): DNA-directed RNA polymerase II subunit RPB1

Complex: HES1 promoter corepressor complex
This complex has been studied on the HES1 promoter (a Notch target gene) in cells without Notch signaling.
Functions: DNA binding; nucleus; negative regulation of DNA-templated transcription
